# NAALAD2
Organism: Homo sapiens
Identifier: Q9Y3Q0
Protein name: N-acetylated-alpha-linked acidic dipeptidase 2

Regulation collected from pathway and interaction resources:
- EFNB1 (Ephrin-B1) acts on NAALAD2 [Cellinker; PMID 32589946]
- E2F4 (Transcription factor E2F4) regulates transcription of NAALAD2 [HTRIdb; PMID 17531812]
- Binding partners, no direction known: SPCS1 [HINT, HuRI; PMID 33961781]

Intercellular roles and location: adhesion, cell adhesion, intracellular, plasma membrane, receptor, transmembrane, transmembrane predicted